SNC2 (SGD:S000005854)
GO-CAM causal activity model. Organism: Saccharomyces cerevisiae S288C.

Annotated activities:
- SNC2 has SNAP receptor activity [PMID 14981247]
- SNC2 acts in vesicle fusion [PMID 11739407]
- SNC2 acts in exocytosis [PMID 9195971]
- SNC2 acts in endocytosis [PMID 11029060]
- SNC2 acts in Golgi to plasma membrane transport [PMID 8374953]
Other statements:
- SNC2 (located in cell periphery) [PMID 26928762]
- SNC2 (located in cellular bud) [PMID 26928762]
- SNC2 (located in endosome) [PMID 16452633]
- SNC2 (located in trans-Golgi network) [PMID 16452633]
- SNC2 (located in transport vesicle membrane) [PMID 15821745]
- SNC2 (part of SNARE complex) [PMID 9731774]